Curated chemical-gene interactions, Comparative Toxicogenomics Database
Organism: Homo sapiens

The compound affects the activity of protein:
- TP53 (PMID 35435491)

The compound metabolite affects the activity of protein:
- TP53 (PMID 35435491)

Compound: 9-cyanoanthracene (MeSH C514195)
